MNXR183015: reaction in the MetaNetX namespace

Reaction: UDP + (Gal)2(GalNAc)2(GlcA)3(Xyl)1 = UDP-alpha-D-glucuronate + (Gal)2(GalNAc)2(GlcA)2(Xyl)1(Ser)1
Not balanced or not checked.

The same reaction in each source database:
- ModelSEED rxn39542: UDPglucuronate + (Gal)2(GalNAc)2(GlcA)2(Xyl)1(Ser)1 = UDP + (Gal)2(GalNAc)2(GlcA)3(Xyl)1
